# Versicolorin B + Oxygen + NADPH + H+ <=> Versicolorin A + NADP+ + 2 H2O
KEGG reaction R10479

Equation:
Versicolorin B + Oxygen + NADPH + H+ <=> Versicolorin A + NADP+ + 2 H2O

Compounds:
- H2O (C00001, H2O)
- NADPH (C00005, C21H30N7O17P3)
- NADP+ (C00006, C21H29N7O17P3)
- Oxygen (C00007, O2)
- H+ (C00080, H)
- Versicolorin B (C20575, C18H12O7)
- Versicolorin A (C20583, C18H10O7)

Substrate-product pairs:
- NADPH / NADP+ (RC00001)
- Versicolorin B / Versicolorin A (RC03162)

Pathways:
- Aflatoxin biosynthesis (map00254)
- Metabolic pathways (map01100)
- Biosynthesis of secondary metabolites (map01110)

Modules:
- Aflatoxin biosynthesis, malonyl-CoA => aflatoxin B1 (M00937)

Orthologs:
- versicolorin B desaturase (STCL, CYP60B1, K24439)

Comment:
- versicolorin B desaturase

Cross-references:
- RHEA: 35746
